L-ascorbate(out) + 2 Na(+)(out) = L-ascorbate(in) + 2 Na(+)(in)
Rhea reaction RHEA:69883

Left side:
- L-ascorbate (outside): CHEBI:38290; formula C6H7O6, charge -1; SMILES O=C1O[C@H]([C@@H](O)CO)C([O-])=C1O
- 2 x Na(+) [sodium(1+)] (outside): CHEBI:29101; formula Na, charge 1; SMILES [Na+]
Right side:
- L-ascorbate (inside): CHEBI:38290; formula C6H7O6, charge -1; SMILES O=C1O[C@H]([C@@H](O)CO)C([O-])=C1O
- 2 x Na(+) [sodium(1+)] (inside): CHEBI:29101; formula Na, charge 1; SMILES [Na+]
Reaction SMILES (left to right): [H][C@]1([C@@H](O)CO)OC(=O)C(O)=C1[O-].[Na+].[Na+]>>[H][C@]1([C@@H](O)CO)OC(=O)C(O)=C1[O-].[Na+].[Na+]
Status: approved, transport across a membrane, chemically balanced.
Gene Ontology function: GO:0008520 L-ascorbate:sodium symporter activity
Cross-references: Reactome R-HSA-198870.4

Enzymes curated in Swiss-Prot (7 proteins, 4 organisms):
- Homo sapiens (Human): SLC23A2, Solute carrier family 23 member 2 (Q9UGH3; experimental; PMID:10471399); SLC23A1, Solute carrier family 23 member 1 (Q9UHI7; physiological direction left-to-right; experimental; PMID:10556483, PMID:10556521, PMID:10631088, PMID:36749388)
- Mus musculus (Mouse): Slc23a2, Solute carrier family 23 member 2 (Q9EPR4; by similarity); Slc23a1, Solute carrier family 23 member 1 (Q9Z2J0; physiological direction left-to-right; experimental; PMID:36749388)
- Rattus norvegicus (Rat): Slc23a1, Solute carrier family 23 member 1 (Q9WTW7; physiological direction left-to-right; by similarity); Slc23a2, Solute carrier family 23 member 2 (Q9WTW8; by similarity)
- Xenopus tropicalis (Western clawed frog) (Silurana tropicalis): slc23a2, Solute carrier family 23 member 2 (B0JZG0; by similarity)

Literature: PMID:10556483, PMID:10556521, PMID:10471399, PMID:38956111
